MNXR129960: reaction in the MetaNetX namespace

Reaction: 2-Aminobenzoyl-KLR (MNXM162274) + ISKQ-N-(2,4-dinitrophenyl)ethylenediamine (MNXM168010) = 2-Aminobenzoyl-KLRISKQ-N-(2,4-dinitrophenyl)ethylenediamine (MNXM165765) + H2O (WATER)
Not balanced or not checked.
Compounds:
- 2-Aminobenzoyl-KLR (MNXM162274; sabiorkM:25697)
- ISKQ-N-(2,4-dinitrophenyl)ethylenediamine (MNXM168010; sabiorkM:25776)
- 2-Aminobenzoyl-KLRISKQ-N-(2,4-dinitrophenyl)ethylenediamine (MNXM165765; sabiorkM:25664)
- H2O (WATER; mnx:WATER), H2O, charge 0, SMILES [H]O[H]
EC numbers: 3.4.21

The same reaction in each source database:
- SABIO-RK 10698: H2O + 2-Aminobenzoyl-KLRISKQ-N-(2,4-dinitrophenyl)ethylenediamine = 2-Aminobenzoyl-KLR + ISKQ-N-(2,4-dinitrophenyl)ethylenediamine
